# chondroitin 4-sulfotransferase 13
KEGG ortholog K07779
Symbol: CHST13
EC: 2.8.2.5

Reactions catalysed
* 3'-Phosphoadenylyl sulfate + Chondroitin <=> Adenosine 3',5'-bisphosphate + Chondroitin 4-sulfate (R02180)

Pathways
* Glycosaminoglycan biosynthesis - chondroitin sulfate / dermatan sulfate (map00532)

Functional classification
* KEGG Orthology (KO) > Brite Hierarchies > Protein families: metabolism > Glycosyltransferases
* Enzymes > 2. Transferases > 2.8  Transferring sulfur-containing groups > 2.8.2  Sulfotransferases > 2.8.2.5  chondroitin 4-sulfotransferase
* Glycosyltransferases > Unclassified > Sulfotransferases

Genes in model organisms
* Homo sapiens (human): CHST13
* Mus musculus (house mouse): Chst13
* Rattus norvegicus (rat): Chst13

Cross-references
* GO: 0047756

References
* Kang HG et al. Molecular cloning and characterization of chondroitin-4-O-sulfotransferase-3. A novel member of the HNK-1 family of sulfotransferases. J Biol Chem 277:34766-72 (2002) PMID:12080076
